MNXR178221: RXN-11285.c

Reaction: H(+) + alpha-terpinene = alpha-terpinyl cation
Mass and charge balanced.
Compounds:
- H(+) (MNXM1; mnx:PROTON), H, charge 1, SMILES [H+]
- alpha-terpinene (MNXM5055; chebi:10334), C10H16, charge 0, SMILES CC1=CC=C(C(C)C)CC1
- alpha-terpinyl cation (MNXM89512; metacycM:CPD-12228), C10H17, charge 1, SMILES CC1=CC[C@@H]([C+](C)C)CC1

The same reaction in each source database:
- ModelSEED rxn28182 (RXN-11285.c): alpha-terpinyl cation = H+ + alpha-Terpinene
